NAD salvage pathway V (PNC V cycle)

Organisms with evidence: Homo sapiens, Escherichia coli str. K-12 substr. MG1655, Saccharomyces cerevisiae, Pseudomonas chlororaphis subsp. chlororaphis
Source: MetaCyc

Reaction steps:
1. ATP + nicotinate adenine dinucleotide + L-glutamine + H2O => H+ + L-glutamate + AMP + diphosphate + NAD+ (EC 6.3.5.1; NAD-SYNTH-GLN-RXN)
   enzyme: glutamine-dependent NAD(+) synthetase [Homo sapiens], encoded by NADSYN1 (Q6IA69)
   enzyme: NAD+ synthetase, glutamine dependent [Escherichia coli], encoded by nadE (b1740); located in cytosol
   enzyme: NAD synthetase (glutamine dependent), gene not recorded
   enzyme: glutamine-dependent NAD synthase, gene not recorded
   enzyme: glutamine-dependent NAD(+) synthetase [Saccharomyces cerevisiae], encoded by QNS1
   follows step 5
2. a [histone]-N6-acetyl-L-lysine + NAD+ + H2O => a [histone]-L-lysine + 2''-O-acetyl-ADP-ribose + nicotinamide (EC 2.3.1.286; RXN-15025)
   enzyme: histone acetyllysine N-acetyltransferase [Saccharomyces cerevisiae], encoded by SIR2 (YDL042C); located in nucleolus, nuclear lumen, nucleus
3. nicotinamide + H2O => ammonium + nicotinate (EC 3.5.1.19; NICOTINAMID-RXN)
   enzyme: nicotinamidase, gene not recorded
   enzyme: nicotinamide amidase [Pseudomonas chlororaphis], encoded by amdA (P27765)
   enzyme: nicotinamidase [Escherichia coli], encoded by pncA (b1768); inhibited by NAD+ (competitive); located in cytosol
   enzyme: nicotinamidase [Saccharomyces cerevisiae], encoded by PNC1 (YGL037C); inhibited by ADP (noncompetitive), β-nicotinamide D-ribonucleotide (competitive), ADP-D-ribose (noncompetitive), NAD+ (competitive)
4. nicotinate + 5-phospho-α-D-ribose 1-diphosphate + ATP + H2O => β-nicotinate D-ribonucleotide + diphosphate + ADP + phosphate (EC 6.3.4.21; NICOTINATEPRIBOSYLTRANS-RXN)
   enzyme: nicotinate phosphoribosyl transferase, gene not recorded
   enzyme: nicotinate phosphoribosyltransferase, gene not recorded; activated by ATP
   enzyme: nicotinate phosphoribosyltransferase [Escherichia coli], encoded by pncB (b0931); located in cytosol
   enzyme: nicotinate phosphoribosyl transferase [Saccharomyces cerevisiae], encoded by NPT1
5. β-nicotinate D-ribonucleotide + ATP + H+ => nicotinate adenine dinucleotide + diphosphate (EC 2.7.7.18; NICONUCADENYLYLTRAN-RXN)
   enzyme: nicotinamide mononucleotide adenylyltransferase [Homo sapiens], encoded by NMNAT3 (FKSG76), NMNAT2 (Q9BZQ4), NMNAT1 (Q9HAN9)
   enzyme: nicotinate mononucleotide adenylyltransferase, gene not recorded
   enzyme: nicotinate nucleotide adenylyltransferase [Saccharomyces cerevisiae], encoded by NMA2 (YGR010W)
   enzyme: nicotinate nucleotide adenylyltransferase [Saccharomyces cerevisiae], encoded by NMA1 (YLR328W); activated by Ni2+; inhibited by Hg2+
   enzyme: nicotinate-mononucleotide adenylyltransferase [Escherichia coli], encoded by nadD (b0639); cofactors: Mg2+; activated by K+; located in cytosol

Genes (15): NADSYN1, nadE, QNS1, SIR2, amdA, pncA, PNC1, pncB, NPT1, NMNAT3, NMNAT2, NMA2, NMNAT1, NMA1, nadD

Identifier: PWY3O-4107
Synonyms: Preiss-Handler pathway
Pathway class: NAD Biosynthesis
Part of: superpathway of NAD biosynthesis in eukaryotes
Linked pathways: β-nicotinate D-ribonucleotide -> NAD de novo biosynthesis II (from tryptophan) -> nicotinate riboside salvage pathway I; nicotinamide -> nicotinamide riboside salvage pathway II; NAD+ -> NAD salvage pathway IV (from nicotinamide riboside)
Expected taxonomic range: Eukaryota
References: PMID 11884393

Summary:
Nicotinamide adenine dinucleotide (NAD) is an essential cofactor for cellular redox reactions and energy metabolism. NAD also has been shown to be an important substrate in a variety of biological processes, including transcriptional regulation, DNA repair, calcium-dependent signaling pathways, calorie-restriction-mediated life-span extension and age-associated diseases [PMID 12736687, 12648681]. NAD appears to affect these processes by regulating the Sir2p family of NAD-dependent deacetylases (Sirtuins) [PMID 12648681]. 

There are a number of pathways for NAD biosynthesis. In yeast and most other organisms, the two major pathways are de novo synthesis of NAD (the de novo pathway) and regeneration of NAD from its nicotinamide degradation products (the NAD salvage pathway) [PMID 12972620, 12648681]. NAD is synthesized de novo from tryptophan via kynurenine [PMID 12972620]. In this pathway tryptophan is converted to nicotinic acid mononucleotide (NAMN) in 6 enzymatic steps (catalyzed by Bna1-2p, and Bna4-7p) and one non-enzymatic step [PMID 12972620]. At NAMN the de novo pathway converges with the NAD salvage pathway and the last two steps to NAD are shared [PMID 12972620, 12648681]. In the yeast NAD salvage pathway, the vitamin precursors nicotinamide and nicotinic acid are converted to NAMN, the point of convergence with the de novo pathway [PMID 12648681]. The steps from nicotinic acid to NAD were elucidated by Preiss and Handler and are sometimes referred to as the Preiss-Handler pathway [PMID 13416279, 13563526]. Yeast can also import extracellular nicotinic acid into the cell by the permease Tna1p and then convert it into NAD via the Preiss-Handler pathway [PMID 12648681].

There are four additional pathways for synthesizing NAD in yeast: two salvage pathways from the vitamin precursor nicotinamide riboside (NR) and two salvage pathways from nicotinic acid riboside (NaR) [PMID 15137942, 17482543, 17914902]. Three of these salvage pathways converge first with the NAD salvage pathway and then with the de novo pathway, while the fourth, the NR salvage pathway I, is independent of both of these pathways. In the NR salvage pathway I, NR is phosphorylated to nicotinamide mononucleotide by the kinase Nrk1p, and then adenylated to NAD by Nma1p or Nma2p [PMID 15137942]. Bacteria such as Haemophilus influenza that lack the enzymes of the de novo and Preiss-Handler pathway can synthesize NAD from NR and nicotinamide mononucleotide as well [PMID 15137942]. Humans also appear to have this NR salvage pathway [PMID 15137942]. Yeast have a second NR salvage pathway (NR salvage pathway II) that is independent of Nrk1p; in NR salvage pathway II NR is split into a ribosyl product and nicotinamide, which is subsequently converted to NAD via enzymes of the NAD salvage pathway and de novo pathway [PMID 17482543]. The initial steps in the two NaR salvage pathways are similar to those of the NR salvage pathways and are catalyzed by the same enzymes; Nrk1p catalyzes the first step in the NR and NaR salvage pathways I and Urh1p and Pnp1p catalyze the first steps of the NR and NaR salvage pathways II [PMID 17914902].
